aroclor 1260
Mus musculus, Comparative Toxicogenomics Database, MeSH C026987

Aroclor 1260 results in increased expression of mRNA:
- Angptl8, Fabp1, Igf1, Ins1, Nkx6-1, Nr4a1, Nr4a3, Pnpla3, Ppy (PMID 30312631)
- Cyp7a1, Gsr, Mef2c, Nqo1, Nr0b2, Nr1h4, Tnf (PMID 33788613)
- Cd36, Cyp1a2, Cyp2b10, Cyp3a11, Il6 (PMID 24998970)
- Cpt1a, Ppara (PMID 28163111)
- Nr1i3 (PMID 25949234)

Aroclor 1260 results in decreased expression of mRNA:
- Ahr, Fasn, Fgf21, G6pc1, Nr1i2, Scd1 (PMID 30312631)
- G6pdx, Gclc, Hnf4a, Me1, Srebf1 (PMID 33788613)

Aroclor 1260 results in increased expression of protein:
- Nr1h4, Serpine1, Sqstm1 (PMID 33788613)
- Retn (PMID 28163111)

Aroclor 1260 results in decreased expression of protein:
- Slc18a2, Slc6a3 (PMID 15019086)
- Nfe2l2 (PMID 33788613)

Aroclor 1260 results in increased activity of protein:
- Nfe2l2 (PMID 30114225)
- Nr1i3 (PMID 30203046)

Interactions in context:
- 3,4,5,3',4'-pentachlorobiphenyl inhibits the reaction [aroclor 1260 results in decreased expression of AHR mRNA] (PMID 30312631)
- aroclor 1260 inhibits the reaction [3,4,5,3',4'-pentachlorobiphenyl results in decreased expression of AHR mRNA] (PMID 30312631)
- 3,4,5,3',4'-pentachlorobiphenyl inhibits the reaction [aroclor 1260 results in increased expression of ANGPTL8 mRNA] (PMID 30312631)
- [EGF protein co-treated with aroclor 1260] results in increased expression of APOE mRNA (PMID 33788613)
- aroclor 1260 inhibits the reaction [Dietary Fats results in increased expression of CCL3 mRNA] (PMID 24998970)
- 3,4,5,3',4'-pentachlorobiphenyl inhibits the reaction [aroclor 1260 results in increased expression of CD36 mRNA] (PMID 30312631)
- aroclor 1260 inhibits the reaction [3,4,5,3',4'-pentachlorobiphenyl results in increased expression of CD36 mRNA] (PMID 30312631)
- [Methionine deficiency co-treated with Choline deficiency co-treated with aroclor 1260] results in increased expression of CD36 mRNA (PMID 28163111)
- aroclor 1260 inhibits the reaction [3,4,5,3',4'-pentachlorobiphenyl results in increased expression of CPT1A mRNA] (PMID 30312631)
- [Dietary Fats co-treated with aroclor 1260] results in increased expression of CPT1A mRNA (PMID 24998970)
- [Methionine deficiency co-treated with Choline deficiency co-treated with aroclor 1260] results in decreased expression of CPT1A mRNA (PMID 28163111)
- [Methionine deficiency co-treated with Choline deficiency co-treated with aroclor 1260] results in increased expression of CPT1A mRNA (PMID 28163111)
- [EGF protein co-treated with aroclor 1260] results in increased expression of CYP1A1 mRNA (PMID 33788613)
- [aroclor 1260 co-treated with 3,4,5,3',4'-pentachlorobiphenyl] results in increased expression of CYP1A2 mRNA (PMID 30312631)
- 3,4,5,3',4'-pentachlorobiphenyl affects the reaction [aroclor 1260 results in increased expression of CYP2B10 mRNA] (PMID 30312631)
- aroclor 1260 promotes the reaction [3,4,5,3',4'-pentachlorobiphenyl results in increased expression of CYP2B10 mRNA] (PMID 30312631)
- Dietary Fats inhibits the reaction [aroclor 1260 results in increased expression of CYP2B10 mRNA] (PMID 24998970)
- [Methionine deficiency co-treated with Choline deficiency co-treated with aroclor 1260] results in increased expression of CYP2B10 mRNA (PMID 28163111)
- 3,4,5,3',4'-pentachlorobiphenyl inhibits the reaction [aroclor 1260 results in increased expression of CYP3A11 mRNA] (PMID 30312631)
- aroclor 1260 promotes the reaction [[Methionine deficiency co-treated with Choline deficiency] results in increased expression of CYP3A11 mRNA] (PMID 28163111)
- aroclor 1260 promotes the reaction [3,4,5,3',4'-pentachlorobiphenyl results in increased expression of CYP4A10 mRNA] (PMID 30312631)
- EGF protein promotes the reaction [aroclor 1260 results in increased expression of CYP7A1 mRNA] (PMID 33788613)
- [EGF protein co-treated with aroclor 1260] results in decreased expression of G6PC1 mRNA (PMID 33788613)
- [EGF protein co-treated with aroclor 1260] results in decreased expression of G6PD mRNA (PMID 33788613)
- [EGF protein co-treated with aroclor 1260] results in decreased expression of GCLC mRNA (PMID 33788613)
- [EGF protein co-treated with aroclor 1260] results in decreased expression of HNF4A mRNA (PMID 33788613)
- [EGF protein co-treated with aroclor 1260] results in decreased expression of ME1 mRNA (PMID 33788613)
- [EGF protein co-treated with aroclor 1260] results in decreased expression of NFE2L2 protein (PMID 33788613)
- [EGF protein co-treated with aroclor 1260] results in increased expression of FASN mRNA (PMID 33788613)
- [EGF protein co-treated with aroclor 1260] results in increased expression of HNF4A protein (PMID 33788613)
- [EGF protein co-treated with aroclor 1260] results in increased expression of NFE2L2 mRNA (PMID 33788613)
- [EGF protein co-treated with aroclor 1260] results in increased expression of NQO1 mRNA (PMID 33788613)
- [EGF protein co-treated with aroclor 1260] results in increased expression of NR0B2 mRNA (PMID 33788613)
- [EGF protein co-treated with aroclor 1260] results in increased expression of NR1H3 mRNA (PMID 33788613)
- [EGF protein co-treated with aroclor 1260] results in increased expression of NR1H3 protein (PMID 33788613)
- [EGF protein co-treated with aroclor 1260] results in increased expression of NR1H4 mRNA (PMID 33788613)
- [EGF protein co-treated with aroclor 1260] results in increased expression of NR1H4 protein (PMID 33788613)
- [EGF protein co-treated with aroclor 1260] results in increased expression of PKLR mRNA (PMID 33788613)
- [EGF protein co-treated with aroclor 1260] results in increased expression of SQSTM1 protein (PMID 33788613)
- [EGF protein co-treated with aroclor 1260] results in increased phosphorylation of EGFR protein (PMID 33788613)
- EGF protein inhibits the reaction [aroclor 1260 results in decreased expression of SREBF1 mRNA] (PMID 33788613)
- EGF protein inhibits the reaction [aroclor 1260 results in increased expression of GSR mRNA] (PMID 33788613)
- EGF protein inhibits the reaction [aroclor 1260 results in increased expression of MEF2C mRNA] (PMID 33788613)
- EGF protein inhibits the reaction [aroclor 1260 results in increased expression of SERPINE1 protein] (PMID 33788613)
- EGF protein inhibits the reaction [aroclor 1260 results in increased expression of TNF mRNA] (PMID 33788613)
- EGF protein promotes the reaction [aroclor 1260 results in increased expression of NR1I3 mRNA] (PMID 33788613)
- 3,4,5,3',4'-pentachlorobiphenyl inhibits the reaction [aroclor 1260 results in increased expression of FABP1 mRNA] (PMID 30312631)
- aroclor 1260 inhibits the reaction [3,4,5,3',4'-pentachlorobiphenyl results in increased expression of FABP1 mRNA] (PMID 30312631)
- 3,4,5,3',4'-pentachlorobiphenyl inhibits the reaction [aroclor 1260 results in decreased expression of FASN mRNA] (PMID 30312631)
- aroclor 1260 inhibits the reaction [3,4,5,3',4'-pentachlorobiphenyl results in decreased expression of FASN mRNA] (PMID 30312631)
- [Dietary Fats co-treated with aroclor 1260] results in decreased expression of FASN mRNA (PMID 24998970)
- 3,4,5,3',4'-pentachlorobiphenyl inhibits the reaction [aroclor 1260 results in decreased expression of FGF21 mRNA] (PMID 30312631)
- aroclor 1260 inhibits the reaction [3,4,5,3',4'-pentachlorobiphenyl results in decreased expression of FGF21 mRNA] (PMID 30312631)
- [Methionine deficiency co-treated with Choline deficiency co-treated with aroclor 1260] results in increased expression of FMO3 mRNA (PMID 28163111)
- 3,4,5,3',4'-pentachlorobiphenyl inhibits the reaction [aroclor 1260 results in decreased expression of G6PC1 mRNA] (PMID 30312631)
- aroclor 1260 inhibits the reaction [3,4,5,3',4'-pentachlorobiphenyl results in decreased expression of G6PC1 mRNA] (PMID 30312631)
- [Methionine deficiency co-treated with Choline deficiency co-treated with aroclor 1260] results in decreased expression of G6PC1 mRNA (PMID 28163111)
- [Methionine deficiency co-treated with Choline deficiency co-treated with aroclor 1260] results in increased expression of ICAM1 protein (PMID 28163111)
- 3,4,5,3',4'-pentachlorobiphenyl inhibits the reaction [aroclor 1260 results in increased expression of IGF1 mRNA] (PMID 30312631)
- aroclor 1260 inhibits the reaction [3,4,5,3',4'-pentachlorobiphenyl results in increased expression of IGF1 mRNA] (PMID 30312631)
- [aroclor 1260 co-treated with 3,4,5,3',4'-pentachlorobiphenyl] results in increased expression of IL6 mRNA (PMID 30312631)
- [Dietary Fats co-treated with aroclor 1260] results in increased expression of IL6 protein (PMID 24998970)
- 3,4,5,3',4'-pentachlorobiphenyl inhibits the reaction [aroclor 1260 results in increased expression of INS1 mRNA] (PMID 30312631)
- aroclor 1260 inhibits the reaction [3,4,5,3',4'-pentachlorobiphenyl results in increased expression of INS1 mRNA] (PMID 30312631)
- aroclor 1260 inhibits the reaction [Dietary Fats results in increased expression of INS1 protein] (PMID 24998970)
- [Methionine deficiency co-treated with Choline deficiency co-treated with aroclor 1260] results in decreased expression of and results in decreased secretion of INS1 protein (PMID 28163111)
- 3,4,5,3',4'-pentachlorobiphenyl inhibits the reaction [aroclor 1260 results in increased expression of NKX6-1 mRNA] (PMID 30312631)
- aroclor 1260 inhibits the reaction [3,4,5,3',4'-pentachlorobiphenyl results in increased expression of NKX6-1 mRNA] (PMID 30312631)
- [Methionine deficiency co-treated with Choline deficiency co-treated with aroclor 1260] results in increased expression of NPPA mRNA (PMID 28163111)
- 3,4,5,3',4'-pentachlorobiphenyl inhibits the reaction [aroclor 1260 results in decreased expression of NR1I2 mRNA] (PMID 30312631)
- aroclor 1260 inhibits the reaction [3,4,5,3',4'-pentachlorobiphenyl results in decreased expression of NR1I2 mRNA] (PMID 30312631)
- NR1I2 gene mutant form results in increased susceptibility to aroclor 1260 (PMID 26612838)
- [aroclor 1260 co-treated with 3,4,5,3',4'-pentachlorobiphenyl] results in increased expression of NR1I3 mRNA (PMID 30312631)
- NR1I3 gene mutant form results in increased susceptibility to aroclor 1260 (PMID 26612838)
- 3,4,5,3',4'-pentachlorobiphenyl inhibits the reaction [aroclor 1260 results in increased expression of NR4A1 mRNA] (PMID 30312631)
- 3,4,5,3',4'-pentachlorobiphenyl inhibits the reaction [aroclor 1260 results in increased expression of NR4A3 mRNA] (PMID 30312631)
- aroclor 1260 inhibits the reaction [3,4,5,3',4'-pentachlorobiphenyl results in increased expression of NR4A3 mRNA] (PMID 30312631)
- aroclor 1260 inhibits the reaction [3,4,5,3',4'-pentachlorobiphenyl results in increased expression of PCK1 mRNA] (PMID 30312631)
- [Dietary Fats co-treated with aroclor 1260] results in decreased expression of PCK1 mRNA (PMID 24998970)
- [Methionine deficiency co-treated with Choline deficiency co-treated with aroclor 1260] results in increased expression of PECAM1 protein (PMID 28163111)
- 3,4,5,3',4'-pentachlorobiphenyl inhibits the reaction [aroclor 1260 results in increased expression of PNPLA3 mRNA] (PMID 30312631)
- [aroclor 1260 co-treated with 3,4,5,3',4'-pentachlorobiphenyl] results in decreased expression of PNPLA3 mRNA (PMID 30312631)
- 3,4,5,3',4'-pentachlorobiphenyl inhibits the reaction [aroclor 1260 results in increased expression of PPY mRNA] (PMID 30312631)
- aroclor 1260 inhibits the reaction [3,4,5,3',4'-pentachlorobiphenyl results in increased expression of PPY mRNA] (PMID 30312631)
- [3,4,5,3',4'-pentachlorobiphenyl co-treated with aroclor 1260] results in decreased expression of SCD1 mRNA (PMID 30312631)
- [Methionine deficiency co-treated with Choline deficiency co-treated with aroclor 1260] results in increased expression of SELP protein (PMID 28163111)
- [Methionine deficiency co-treated with Choline deficiency co-treated with aroclor 1260] affects the expression of SERPINE1 mRNA (PMID 28163111)
- [Chlorodiphenyl (54% Chlorine) co-treated with aroclor 1260] inhibits the reaction [SLC6A3 protein results in increased uptake of Dopamine] (PMID 16702228)
- [Chlorodiphenyl (54% Chlorine) co-treated with aroclor 1260] results in decreased expression of SLC6A3 protein (PMID 16702228)
- aroclor 1260 inhibits the reaction [Dietary Fats results in decreased expression of SREBF1 mRNA] (PMID 24998970)
- [Methionine deficiency co-treated with Choline deficiency co-treated with aroclor 1260] results in increased expression of THBD protein (PMID 28163111)
- [Methionine deficiency co-treated with Choline deficiency co-treated with aroclor 1260] results in increased expression of TIMP1 mRNA (PMID 28163111)
- [Dietary Fats co-treated with aroclor 1260] results in increased expression of TNF mRNA (PMID 24998970)
- [Methionine deficiency co-treated with Choline deficiency co-treated with aroclor 1260] results in increased expression of TNF mRNA (PMID 28163111)

Effects on cell and tissue processes:
- [NR1I2 gene mutant form results in increased susceptibility to aroclor 1260] which affects carbohydrate metabolic process (PMID 26612838)
- [NR1I3 gene mutant form results in increased susceptibility to aroclor 1260] which affects carbohydrate metabolic process (PMID 26612838)
- aroclor 1260 affects cholesterol metabolic process, in Plasma (PMID 33788613)
- [aroclor 1260 affects cholesterol metabolic process] which results in decreased abundance of Cholesterol, in Plasma (PMID 33788613)
- EGF protein inhibits the reaction [[aroclor 1260 affects cholesterol metabolic process] which results in decreased abundance of Cholesterol], in Plasma (PMID 33788613)
- aroclor 1260 inhibits the reaction [3,4,5,3',4'-pentachlorobiphenyl results in increased fatty acid biosynthetic process], in Liver (PMID 30312631)
- aroclor 1260 affects fatty acid metabolic process, in Liver (PMID 33788613)
- [aroclor 1260 affects fatty acid metabolic process] which results in increased abundance of Fatty Acids, Nonesterified, in Liver (PMID 33788613)
- EGF protein inhibits the reaction [[aroclor 1260 affects fatty acid metabolic process] which results in increased abundance of Fatty Acids, Nonesterified], in Liver (PMID 33788613)
- [NR1I3 gene mutant form results in increased susceptibility to aroclor 1260] which affects feeding behavior (PMID 26612838)
- [Methionine deficiency co-treated with Choline deficiency co-treated with aroclor 1260] results in increased leukocyte migration involved in inflammatory response, in Liver (PMID 28163111)
- aroclor 1260 inhibits the reaction [3,4,5,3',4'-pentachlorobiphenyl results in increased lipid droplet formation], in Liver (PMID 30312631)
- aroclor 1260 affects pyruvate metabolic process, in Plasma (PMID 33788613)
- [aroclor 1260 affects pyruvate metabolic process] which results in increased abundance of Pyruvic Acid, in Plasma (PMID 33788613)
- EGF protein inhibits the reaction [[aroclor 1260 affects pyruvate metabolic process] which results in increased abundance of Pyruvic Acid], in Plasma (PMID 33788613)
- [NR1I2 gene mutant form results in increased susceptibility to aroclor 1260] which affects regulation of respiratory gaseous exchange (PMID 26612838)
- [NR1I3 gene mutant form results in increased susceptibility to aroclor 1260] which affects regulation of respiratory gaseous exchange (PMID 26612838)
- aroclor 1260 inhibits the reaction [3,4,5,3',4'-pentachlorobiphenyl results in increased triglyceride biosynthetic process], in Liver (PMID 30312631)
- aroclor 1260 inhibits the reaction [[EGF protein affects triglyceride metabolic process] which results in decreased abundance of Triglycerides], in Liver (PMID 33788613)
